Curated chemical-gene interactions, Comparative Toxicogenomics Database
Organism: Mus musculus

Interactions in context:
- the compound inhibits the reaction [[Isoniazid co-treated with Rifampin] results in decreased expression of CYP1A2 mRNA] (PMID 32633153)
- the compound inhibits the reaction [[Isoniazid co-treated with Rifampin] results in decreased expression of CYP1A2 protein] (PMID 32633153)
- [Isoniazid co-treated with Rifampin co-treated with the compound] results in decreased expression of CYP2E1 mRNA (PMID 32633153)
- the compound inhibits the reaction [[Isoniazid co-treated with Rifampin] results in increased expression of GPT protein] (PMID 32633153)
- the compound inhibits the reaction [[Isoniazid co-treated with Rifampin] results in increased expression of MIR295 mRNA] (PMID 32633153)

Effects on cell and tissue processes:
- the compound inhibits the reaction [[[Isoniazid co-treated with Rifampin] results in increased detection of oxidative stress] which results in decreased abundance of Glutathione], in Liver (PMID 32633153)
- the compound inhibits the reaction [[[Isoniazid co-treated with Rifampin] results in increased detection of oxidative stress] which results in increased abundance of Malondialdehyde], in Liver (PMID 32633153)
- the compound inhibits the reaction [[Isoniazid co-treated with Rifampin] results in increased lipid droplet formation], in Liver (PMID 32633153)

Compound: dendrobine (MeSH C002077)
